hsa-miR-4750-5p
Homo sapiens, miRTarBase

Content: experimentally tested microRNA to target interactions; genes are those of the organism named

Weak evidence from HITS-CLIP, PMID 19536157 (2):
MARVELD1, VPREB1

Weak evidence from HITS-CLIP, PMID 23824327 (3):
MGAM POLR2J3 UPK3BL1

Weak evidence from PAR-CLIP, PMID 22012620 (1):
- FAM3C (FAM3 metabolism regulating signaling molecule C)

Weak evidence from PAR-CLIP, PMID 23592263 (2):
- RNF20 (ring finger protein 20)
- MELTF (melanotransferrin)
